ML 9
Rattus norvegicus, Comparative Toxicogenomics Database, MeSH C056218

Interactions in context:
- ML 9 inhibits the reaction [1-Methyl-4-phenylpyridinium results in increased expression of BAD protein] (PMID 24358303)
- ML 9 inhibits the reaction [1-Methyl-4-phenylpyridinium results in increased expression of BAX protein] (PMID 24358303)
- ML 9 inhibits the reaction [1-Methyl-4-phenylpyridinium results in decreased expression of BCL2 protein] (PMID 24358303)
- ML 9 inhibits the reaction [1-Methyl-4-phenylpyridinium results in decreased expression of BCL2L1 protein] (PMID 24358303)
- [1-Methyl-4-phenylpyridinium co-treated with ML 9] results in increased expression of HOMER1 mRNA (PMID 24358303)
- [1-Methyl-4-phenylpyridinium co-treated with ML 9] results in increased expression of HOMER1 protein (PMID 24358303)

Effects on cell and tissue processes:
- HOMER1 mutant form inhibits the reaction [ML 9 inhibits the reaction [1-Methyl-4-phenylpyridinium results in increased apoptotic process]], in PC12 Cells (PMID 24358303)
- ML 9 inhibits the reaction [1-Methyl-4-phenylpyridinium results in increased apoptotic process], in PC12 Cells (PMID 24358303)
- ML 9 inhibits the reaction [1-Methyl-4-phenylpyridinium results in decreased ATP biosynthetic process], in PC12 Cells (PMID 24358303)
- HOMER1 mutant form inhibits the reaction [ML 9 inhibits the reaction [1-Methyl-4-phenylpyridinium results in decreased cell population proliferation]], in PC12 Cells (PMID 24358303)
- ML 9 inhibits the reaction [1-Methyl-4-phenylpyridinium results in decreased cell population proliferation], in PC12 Cells (PMID 24358303)
- ML 9 inhibits the reaction [1-Methyl-4-phenylpyridinium affects endoplasmic reticulum calcium ion homeostasis], in PC12 Cells (PMID 24358303)
- HOMER1 mutant form inhibits the reaction [ML 9 inhibits the reaction [1-Methyl-4-phenylpyridinium results in increased reactive oxygen species metabolic process]], in PC12 Cells (PMID 24358303)
- ML 9 inhibits the reaction [1-Methyl-4-phenylpyridinium results in increased reactive oxygen species metabolic process], in PC12 Cells (PMID 24358303)
- ML 9 inhibits the reaction [1-Methyl-4-phenylpyridinium affects regulation of mitochondrial membrane potential], in PC12 Cells (PMID 24358303)
